A glycan

[Properties]
  Mass: 324.3 (Ser/Thr)
  Composition: (Man)2 (Ser/Thr)1

This glycan is (Man)2 (Ser/Thr)1.
KEGG glycan G10754

[Cross-references]
  CCSD
  GlyTouCan: G77384RA
  JCGGDB: JCGG-STR019472
